CrfX protein CfrX protein (crfX, PA1774); also called cfrX

Organism: Pseudomonas aeruginosa PAO1
Location: Unknown
General function: biological_process
Specific function: molecular_function